Caption: Depiction of the canonical GPX4 pathway where cystine is transported into the cell by the cystine/glutamate antiporter (xCT) system. Cystine is subsequently converted to cysteine, then to Glu‐Cys, and then converted to GSH by glycine. GPX4 facilitates the conversion of GSH to GSSG and LOOH to LOH. The accumulation of LOOH triggers ferroptosis and the Fenton reaction also enhances the production of LOOH in the presence of disfunctioning GPX4, thereby enhancing LOOH and triggering ferroptosis. Glu‐Cys, glutamate–cysteine; GPX4, glutathione peroxidase 4; GR, glutathione reductase; GSH, glutathione; GSSG, oxidized glutathione; LOH, lipid alcohols; LOOH, lipid hydroperoxides; NADP, nicotinamide adenine dinucleotide phosphate; NADPH, reduced form of nicotinamide adenine dinucleotide phosphate
Paper: The Potential of Phytochemicals to Overcome Multidrug Resistance in Metastatic Melanoma. Jacqueline Maphutha, et al. Chem Biodivers. 2025 Nov 21;23(1). PMC12761366, F11
Pathway figure: Depiction of the canonical GPX4 pathway where cystine is transported into the cell by the cystine/glutamate antiporter (xCT) system
